A biosynthetic gene cluster
Organism: Sorangium cellulosum (NCBI taxon 56)
Biosynthetic class: NRPS, Type I; PKS
Locus: DQ013294.1
Annotation: completeness unknown, quality questionable.

Genes, in cluster order
- AAY32956.1: metabolite MFS transporter. predicted role: transport
- AAY32957.1: putative regulatory protein. predicted role: regulatory
- AAY32958.1: hypothetical protein
- AAY32959.1: hypothetical protein
- AAY32960.1: putative regulatory protein. predicted role: regulatory
- AAY32961.1: putative sensory box histidine kinase. predicted role: regulatory
- AAY32962.1: putative macrolide kinase. predicted role: biosynthetic, additional; domains APH
- AAY32963.1: putative Ser/Thr protein kinase. predicted role: regulatory; domains Pkinase, APH
- dszA (AAY32964.1): DszA. predicted role: biosynthetic; domain order PKS_KS(Trans-AT-KS) - PKS_DH - PKS_KR - PKS_PP - PKS_KS(Trans-AT-KS) - Trans-AT_docking - PKS_KR - cMT - ACP - PP-binding - PKS_KS(Trans-AT-KS) - Trans-AT_docking - PKS_KR - PKS_PP - PKS_KS(Trans-AT-KS) - Trans-AT_docking - PKS_DH2
- dszB (AAY32965.1): DszB. predicted role: biosynthetic; domain order PKS_KR - PP-binding - PKS_KS(Trans-AT-KS) - Trans-AT_docking - PKS_DH2 - PKS_KR - PKS_PP - PKS_KS(Trans-AT-KS) - PP-binding - Trans-AT_docking - PKS_DH2 - PKS_KR - PKS_PP - PKS_KS(Trans-AT-KS) - Trans-AT_docking - PKS_DH2 - PKS_KR - PKS_PP - PKS_KS(Trans-AT-KS) - Trans-AT_docking - PP-binding
- dszC (AAY32966.1): DszC. predicted role: biosynthetic; domain order Heterocyclization - Heterocyclization - AMP-binding - PP-binding - PKS_KS(Trans-AT-KS) - Trans-AT_docking - PKS_PP - PKS_KS(Trans-AT-KS) - Trans-AT_docking - PP-binding - Thioesterase
- AAY32967.1: hypothetical protein
- dszD (AAY32968.1): DszD. predicted role: biosynthetic; domain order PKS_AT
- AAY32969.1: hypothetical protein
- AAY32970.1: probable solute-binding lipoprotein. predicted role: biosynthetic, additional
- AAY32971.1: ABC permease subunit. predicted role: transport
- AAY32972.1: ABC permease subunit. predicted role: transport
- AAY32973.1: glycosyl hydrolase
- AAY32974.1: glycosyl hydrolase
- AAY32975.1: serine-threonine protein kinase. predicted role: regulatory; domains Pkinase
- AAY32976.1: hypothetical protein

References: PMID 16084035

This cluster makes disorazol A (MIBiG BGC0001093).

Compounds
- disorazol A: C43H54N2O10, 758.3778 Da; SMILES COC1CC2=NC(=CO2)C(=O)OC(C\C=C/C2OC2\C=C\C=C/C2=NC(=CO2)C(=O)OC(C\C=C/C=C\C=C\1)C(C)(C)C(O)\C=C\C)C(C)(C)C(O)\C=C\C; database ids npatlas:NPA013201